Caption: Red indicates role of PNPase is an open question; EVIDENCE represents findings that address the role of PNPase; green indicates role of PNPase is confirmed. Also shown are sources of 8-nitroguanosine and the possible contribution of guanine to 8-nitroguanine formation. Not shown are possible contributions of 8-nitro-2’-deoxyguanosine from DNA (or directly from 2’-deoxyguanosine) to the formation of 8-aminoguanine. 8-NO2-GS, 8-nitroguanosine; 8-NO2-GN, 8-nitroguanine; 8-NH2-GS, 8-aminoguanosine; 8-NH2-GN, 8-aminoguanine.
Paper: Biochemical Pathways of 8-Aminoguanine Production In Sprague-Dawley and Dahl Salt-Sensitive Rats. Edwin K. Jackson, et al. Biochem Pharmacol. ;201:115076-115076. PMC10226191, F17
Pathway figure: Evidence supporting the role of purine nucleoside phosphorylase (PNPase) in the biosynthetic pathway for production of 8-aminoguanine from 8-nitroguanosine
